Regulon: MdxR regulon
Species: Lactobacillus casei ATCC 334
Database: RegPrecise 3
Biological process: Maltose utilization; Maltodextrin utilization
Effector: Maltose
Regulator family: LacI
Regulator locus tag: LSEI_0979
Regulog: MdxR - Lactobacillaceae
Regulator type: Transcription factor
Regulation mode: activator
Size: 3 genes in 2 operons
Method: comparative genomics reconstruction; positions are relative to the first gene's start codon

Regulated operons:
- malL. Site: TTTTGATAACGGTAACAAAC at -82 (score 5.4). Genes: malL (LSEI_0980): Oligo-1,6-glucosidase (EC 3.2.1.10).
- malK-pgcM. Site: TTATGATAGCGGTAACATTC at -129 (score 5.8). Genes: malK (LSEI_0982): Maltose phosphorylase (EC 2.4.1.8); pgcM (LSEI_0983): Beta-phosphoglucomutase (EC 5.4.2.6).
